MNXR191660: reaction in the MetaNetX namespace

Reaction: deoxynivalenol + H(+) + acetate = 3-acetyldeoxynivalenol + H2O
Mass and charge balanced.
Compounds:
- deoxynivalenol (MNXM1108438; metacycM:CPD-18421), C15H20O6, charge 0, SMILES CC1=C[C@H]2O[C@@H]3[C@H](O)C[C@@](C)(C34CO4)[C@@]2(CO)[C@H](O)C1=O
- H(+) (MNXM1; mnx:PROTON), H, charge 1, SMILES [H+]
- acetate (MNXM26; chebi:30089), C2H3O2, charge -1, SMILES CC(=O)[O-]
- 3-acetyldeoxynivalenol (MNXM164210; metacycM:CPD-18419), C17H22O7, charge 0, SMILES CC(=O)O[C@@H]1C[C@@]2(C)C3(CO3)[C@@H]1O[C@@H]1C=C(C)C(=O)[C@@H](O)[C@@]12CO
- H2O (WATER; mnx:WATER), H2O, charge 0, SMILES [H]O[H]
EC numbers: 3.1.1

The same reaction in each source database:
- MetaCyc RXN-17047: 3-acetyldeoxynivalenol + H2O => deoxynivalenol + acetate + H+
